PRKCE, protein kinase C, epsilon (Macaca mulatta)

Lipid-related gene in the LIPID MAPS Proteome Database (LMP014695). Gene ID 714533. UniProt F7BIC2.

Map Location: chromosome:13
EC Number: 2.7.11.13
Catalytic Activity: ATP + a protein = ADP + a phosphoprotein.
Similarity: Belongs to the protein kinase superfamily. AGC Ser/Thr protein kinase family. PKC subfamily.
Similarity: Contains 1 C2 domain.
Similarity: Contains AGC-kinase C-terminal domain.
Similarity: Contains protein kinase domain.
KEGG pathways: cGMP-PKG signaling pathway; Fc gamma R-mediated phagocytosis; Inflammatory mediator regulation of TRP channels; MicroRNAs in cancer; Tight junction; Type II diabetes mellitus; Vascular smooth muscle contraction
GO function: ATP binding (IEA); calcium-independent protein kinase C activity (IEA); enzyme activator activity (IEA); ethanol binding (IEA); metal ion binding (IEA); receptor activator activity (IEA)
GO process: cellular response to ethanol (IEA); cellular response to hypoxia (IEA); intracellular signal transduction (IEA); lipopolysaccharide-mediated signaling pathway (IEA); locomotory exploration behavior (IEA); macrophage activation involved in immune response (IEA); positive regulation of actin filament polymerization (IEA); positive regulation of cell-substrate adhesion (IEA); positive regulation of cellular glucuronidation (IEA); positive regulation of cytokinesis (IEA); positive regulation of epithelial cell migration (IEA); positive regulation of fibroblast migration (IEA); positive regulation of I-kappaB kinase/NF-kappaB signaling (IEA); positive regulation of insulin secretion (IEA); positive regulation of lipid catabolic process (IEA); positive regulation of MAPK cascade (IEA); positive regulation of mucus secretion (IEA); positive regulation of synaptic transmission, GABAergic (IEA); positive regulation of wound healing (IEA); regulation of insulin secretion involved in cellular response to glucose stimulus (IEA); regulation of peptidyl-tyrosine phosphorylation (IEA); release of sequestered calcium ion into cytosol (IEA); response to morphine (IEA); TRAM-dependent toll-like receptor 4 signaling pathway (IEA)
GO component: cytosol (IEA); endoplasmic reticulum (IEA); Golgi apparatus (IEA); mitochondrion (IEA); nucleus (IEA); perinuclear region of cytoplasm (IEA); plasma membrane (IEA)
Domains: AGC-kinase, C-terminal; C2 domain; Diacylglycerol/phorbol-ester binding; Protein kinase, ATP binding site; Protein kinase C, delta/epsilon/eta/theta types; Protein kinase C-like, phorbol ester/diacylglycerol-binding domain; Protein kinase, C-terminal; Protein kinase domain; Protein kinase-like domain; Serine/threonine/dual specificity protein kinase, catalytic domain; Serine/threonine-protein kinase, active site